FabT regulon
Streptococcus sanguinis SK36, RegPrecise 3

Biological process: Fatty acid biosynthesis
Effector: Long-chain acyl-ACP
Regulator family: MarR
Regulator locus tag: SSA_1941
Regulog: FabT - Streptococcaceae
Regulator type: Transcription factor
Regulation mode: repressor
Size: 13 genes in 3 operons
Method: comparative genomics reconstruction; positions are relative to the first gene's start codon

Regulated operons:
- fabM. Site: AATTTGAATATCAAATT at -72 (score 5.9). Genes: fabM (SSA_1942): enoyl-CoA hydratase.
- fabK-fabD-fabG-fabF-accB-fabZ-accC-accD-accA. Site: AGTTTGACTGTCAAAGT at -89 (score 6.1). Genes: fabK (SSA_1938): Enoyl-[acyl-carrier-protein] reductase [FMN] (EC 1.3.1.9); fabD (SSA_1937): Malonyl CoA-acyl carrier protein transacylase (EC 2.3.1.39); fabG (SSA_1936): 3-oxoacyl-[acyl-carrier protein] reductase (EC 1.1.1.100); fabF (SSA_1935): 3-oxoacyl-[acyl-carrier-protein] synthase, KASII (EC 2.3.1.41); accB (SSA_1934): Biotin carboxyl carrier protein of acetyl-CoA carboxylase (EC 6.4.1.2); fabZ (SSA_1933): (3R)-hydroxymyristoyl-[acyl carrier protein] dehydratase (EC 4.2.1.-); accC (SSA_1932): Biotin carboxylase of acetyl-CoA carboxylase (EC 6.3.4.14); accD (SSA_1931): Acetyl-coenzyme A carboxyl transferase beta chain (EC 6.4.1.2); accA (SSA_1930): Acetyl-coenzyme A carboxyl transferase alpha chain (EC 6.4.1.2).
- fabT-fabH-acpP. Sites: TATTTGAAAATCAAATT at -208 (score 5.2); AATTTGATTGTCAAAGT at -150 (score 6.3). Genes: fabT (SSA_1941): Fatty acid biosynthesis transcriptional regulator FabT, MarR family; fabH (SSA_1940): 3-oxoacyl-[acyl-carrier-protein] synthase, KASIII (EC 2.3.1.41); acpP (SSA_1939): Acyl carrier protein.
